Galactoside alpha-(1,2)-fucosyltransferase 2 (gene FUT2, UniProt O77487, HMDBP13563); also called Alpha(1,2)FT 2, Fucosyltransferase 2, GDP-L-fucose:beta-D-galactoside 2-alpha-L-fucosyltransferase 2, Type 1 galactoside alpha-(1,2)-fucosyltransferase FUT2, Type 2 galactoside alpha-(1,2)-fucosyltransferase FUT2

Organism: Pongo pygmaeus
EC: 2.4.1.69, 2.4.1.344
Specific function: Catalyzes the transfer of L-fucose, from a guanosine diphosphate-beta-L-fucose, to the terminal galactose on both O- and N-linked glycans chains of cell surface glycoproteins and glycolipids and the resulting epitope regulates several processes such as cell-cell interaction including host-microbe interaction, cell surface expression and cell proliferation. Preferentially fucosylates gangliosides GA1 and GM1 in the antrum, cecum and colon and in the female reproductive organs. Fucosylated host glycoproteins or glycolipids mediate interaction with intestinal microbiota influencing its composition. Creates a soluble precursor oligosaccharide FuC-alpha ((1,2)Galbeta-) called the H antigen which is an essential substrate for the final step in the soluble ABO blood group antigen synthesis pathway.
Domains: Glyco_transf_11 (PF01531)

Associated metabolites
Globo-H

Pathways
protein glycosylation

Gene Ontology
Biological process: protein glycosylation; fucosylation; glycolipid metabolic process; regulation of cell adhesion; carbohydrate metabolic process; regulation of endothelial cell proliferation
Cellular component: Golgi cisterna membrane; integral to membrane
Molecular function: galactoside 2-alpha-L-fucosyltransferase activity; alpha-(1,2)-fucosyltransferase activity